Pathway: estrogen biosynthesis
Organism: Macaca fascicularis (Crab-eating macaque) (Cynomolgus monkey)

Class: Steroid biosynthesis

Member: Very-long-chain 3-oxoacyl-CoA reductase, gene HSD17B12, UniProt Q4R5G7, EC 1.1.1.330, 1.1.1.62
  a very-long-chain (3R)-3-hydroxyacyl-CoA + NADP(+) = a very-long-chain 3-oxoacyl-CoA + NADPH + H(+) [RHEA:48680]
  17beta-estradiol + NAD(+) = estrone + NADH + H(+) [RHEA:24612]
  17beta-estradiol + NADP(+) = estrone + NADPH + H(+) [RHEA:24616]
  3-oxooctadecanoyl-CoA + NADPH + H(+) = (3R)-hydroxyoctadecanoyl-CoA + NADP(+) [RHEA:39151]
  (7Z,10Z,13Z,16Z)-3-oxodocosatetraenoyl-CoA + NADPH + H(+) = (3R)-hydroxy-(7Z,10Z,13Z,16Z)-docosatetraenoyl-CoA + NADP(+) [RHEA:39323]
  3-oxo-(7Z,10Z,13Z,16Z,19Z)-docosapentaenoyl-CoA + NADPH + H(+) = (3R)-hydroxy-(7Z,10Z,13Z,16Z,19Z)-docosapentaenoyl-CoA + NADP(+) [RHEA:39459]
  3-oxo-(8Z,11Z,14Z)-eicosatrienoyl-CoA + NADPH + H(+) = (3R)-hydroxy-(8Z,11Z,14Z)-eicosatrienoyl-CoA + NADP(+) [RHEA:39311]
  Location: Endoplasmic reticulum membrane; Multi-pass membrane protein
  Evidence for the pathway: by similarity
